Pathway figure: Interplay of the major genetic alteration in pancreatic carcinoma with the cell cycle
Paper: Genetic alterations in pancreatic carcinoma. Gunter Schneider, et al. Mol Cancer. 2003;2:15-15. PMC150381, F2
Automatic matches of the figure's words to Homo sapiens gene names (unchecked): CCND1, CDK6, CDK4, SMAD4
Automatic matches of the figure's words to Mus musculus gene names (unchecked): Ccnd1, Cdk6, Cdk4, Cdk2, Smad4

Caption: Interplay of the major genetic alteration in pancreatic carcinoma with the cell cycle. All four major genetic alteration, K-RAS, INK4a, TP53 and the TGF-β/SMAD4 tumor suppressor pathway, observed in pancreatic carcinoma, regulate directly or indirectly G1 progression, leading to E2F dependent S phase entry.
